Ankrah2021 - Genome scale metabolic model of Drosophila gut microbe Acetobacter tropicalis (BioModels MODEL2002040004): Vitamin B2 (riboflaavin) biosynthesis
Organism: Acetobacter tropicalis
8 reactions and 7 genes.

- GTP + 3 H2O -> 2,5-Diamino-6-(ribosylamino)-4-(3H)-pyrimidinone 5-phosphate + Formate + 2 H+ + Diphosphate in the cytoplasm. GTP cyclohydrolase II (EC 3.5.4.25), encoded by AtDm6_1487.
- 2,5-Diamino-6-(ribosylamino)-4-(3H)-pyrimidinone 5-phosphate + H2O + H+ -> 5-Amino-6-(5-phosphoribosylamino)uracil + Ammonium in the cytoplasm. Diaminohydroxyphosphoribosylaminopyrimidine deaminase (EC 3.5.4.26), encoded by AtDm6_1485.
- 5-Amino-6-(5-phosphoribosylamino)uracil + H+ + NADPH -> 5-Amino-6-(5-phosphoribitylamino)uracil + NADP+ in the cytoplasm. 5-amino-6-(5-phosphoribosylamino)uracil reductase (EC 1.1.1.193), encoded by AtDm6_1485.
- 5-Amino-6-(5-phosphoribitylamino)uracil + H2O -> 4-(1-D-Ribitylamino)-5-aminouracil + Phosphate in the cytoplasm. Pyrimidine phosphatase (EC 3.1.3.-), encoded by AtDm6_0513 and AtDm6_1185.
- 4-(1-D-Ribitylamino)-5-aminouracil + 3,4-dihydroxy-2-butanone 4-phosphate -> 6,7-Dimethyl-8-(1-D-ribityl)lumazine + 2 H2O + Phosphate in the cytoplasm. Riboflavin synthase (EC 2.5.1.78), encoded by AtDm6_1488.
- 2 6,7-Dimethyl-8-(1-D-ribityl)lumazine -> 4-(1-D-Ribitylamino)-5-aminouracil + Riboflavin in the cytoplasm. Riboflavin synthase (EC 2.5.1.9), encoded by AtDm6_1486.
- ATP + Riboflavin -> ADP + FMN + H+ in the cytoplasm. Riboflavin kinase (EC 2.7.1.26), encoded by AtDm6_1423.
- D-Ribulose 5-phosphate -> 3,4-dihydroxy-2-butanone 4-phosphate + Formate + H+ in the cytoplasm. 3,4-Dihydroxy-2-butanone-4-phosphate synthase (EC 4.1.99.12), encoded by AtDm6_1487.

Genes: AtDm6_1487, AtDm6_1485, AtDm6_0513, AtDm6_1185, AtDm6_1488, AtDm6_1486, AtDm6_1423